Relations between molecules in a Homo sapiens pathway from NCI Pathway Interaction Database.
The pairs below are inferred automatically from reactions and complexes. Any citations are for those, not for the pair itself.

- Ca ++ affects CAMK2A [PMID 10777564, 12367511, 12482967, 12771126, 15363394, 16014732]; RHOA [PMID 9029085, 9182672, 9600933, 10779358, 10980705, 11443056 and 17 more].
- GTP affects CSNK1A1, NFATC2 [PMID 16880514]; ROCK1 [PMID 8641286, 9482732, 10364236, 10769020, 11336673, 11779461 and 14 more].
- sphingosine 1-phosphate affects RAC1 [PMID 7627555, 9808620, 9854026, 9860979, 10640397, 10727406 and 50 more].
- ARRB2 changes the state of DVL2, FZD2, ROR2 [PMID 19910923]; WNT5A [PMID 7877694, 9635431, 10559861, 15318165, 19910923, 20428113 and 4 more].
- CDC42 changes the state of CSNK1A1, NFATC2 [PMID 16880514].
- Each of CTHRC1, FZD6, WNT3A changes the state of DVL1, DVL2, DVL3 [PMID 11779461, 12839624, 15121866, 15509575, 18606138, 18615587 and 1 more].
- DAAM1 changes the state of RHOA [PMID 9029085, 9600933, 10779358, 11443056, 11777936, 11779461 and 12 more].
- Each of DVL1, DVL2, DVL3 changes the state of RAC1 [PMID 7627555, 9808620, 9860979, 10727406, 11257116, 11335711 and 39 more]; RHOA [PMID 9029085, 9600933, 10779358, 11443056, 11777936, 11779461 and 12 more].
- FLNA changes the state of CAMK2A [PMID 1883394, 8125934, 9846481, 10677043, 10777564, 11287959 and 16 more].
- FZD2 changes the state of CALM1, CALM2, CALM3 [PMID 1313429, 1708307, 3919143, 7683662, 7750573, 8125934 and 36 more]; CAMK2A [PMID 1313429, 1708307, 3919143, 7683662, 7750573, 8125934 and 37 more]; CSNK1A1 [PMID 1313429, 1708307, 3919143, 7683662, 7750573, 8125934 and 44 more]; FKBP1A [PMID 1313429, 1708307, 1715244, 3919143, 7683662, 7750573 and 34 more]; MAPK1, MAPK3 [PMID 1313429, 1330321, 1708307, 3919143, 7683662, 7750573 and 106 more]; NFATC2 [PMID 1313429, 1708307, 3919143, 7683662, 7750573, 8125934 and 37 more]; NFATC3 [PMID 1313429, 1708307, 3919143, 7683662, 7750573, 8125934 and 34 more]; NOS3 [PMID 1313429, 1708307, 3919143, 7683662, 7750573, 8125934 and 34 more]; PPP3CB [PMID 1313429, 1708307, 3919143, 7683662, 7750573, 8125934 and 33 more]; PRKCA [PMID 1313429, 1708307, 3919143, 7683662, 7750573, 8125934 and 42 more]; PRKCB [PMID 1313429, 1708307, 3919143, 7683662, 7750573, 8125934 and 37 more]; PRKCD [PMID 1313429, 1708307, 3919143, 7683662, 7750573, 8125934 and 35 more]; PRKCG [PMID 1313429, 1708307, 3919143, 7683662, 7750573, 8125934 and 34 more]; PRRT2 [PMID 1313429, 1708307, 3919143, 7683662, 7750573, 8125934 and 34 more]; PTK2B [PMID 1313429, 1708307, 3919143, 7683662, 7750573, 8125934 and 35 more]; PTK2 [PMID 1313429, 1708307, 3919143, 7683662, 7750573, 8125934 and 34 more]; RAC1 [PMID 7627555, 9808620, 9860979, 10727406, 11257116, 11335711 and 39 more]; RASGRP2 [PMID 1313429, 1708307, 3919143, 7683662, 7750573, 8125934 and 35 more]; SPHK1 [PMID 1313429, 1708307, 3919143, 7683662, 7750573, 8125934 and 34 more]; YES1 [PMID 16880514].
- Each of FZD5, FZD7 changes the state of DVL1, DVL3 [PMID 11779461, 12839624, 15121866, 15509575, 18606138, 18615587 and 1 more]; DVL2 [PMID 11779461, 12839624, 15121866, 15509575, 18606138, 18615587 and 3 more].
- MAP3K7 changes the state of NLK [PMID 10391247, 10488343, 12482967, 12556497, 15473860, 17952062 and 1 more].
- PTK2 changes the state of RAC1 [PMID 7479768, 7627555, 7721814, 7753201, 8643598, 8810315 and 157 more].
- RAC1 changes the state of RHOA [PMID 1374684, 1381348, 2466336, 2833705, 7543144, 7624799 and 135 more].
- RHOA changes the state of ROCK1 [PMID 8641286, 9482732, 10364236, 10769020, 11336673, 11779461 and 14 more].
- ROR2 changes the state of DVL1, DVL2, DVL3 [PMID 11779461, 12839624, 15121866, 15509575, 18606138, 18615587 and 1 more]; RAC1 [PMID 7627555, 9808620, 9860979, 10727406, 11257116, 11335711 and 39 more].
- TAB1 changes the state of NLK [PMID 10391247, 12482967, 17952062].
- WNT5A changes the state of CALM1, CALM2, CALM3 [PMID 1313429, 1708307, 3919143, 7683662, 7750573, 8125934 and 36 more]; CAMK2A [PMID 1313429, 1708307, 3919143, 7683662, 7750573, 8125934 and 37 more]; CSNK1A1, NFATC3 [PMID 1313429, 1708307, 3919143, 7683662, 7750573, 8125934 and 34 more]; DVL1, DVL3 [PMID 11779461, 12839624, 15121866, 15509575, 18606138, 18615587 and 1 more]; DVL2 [PMID 11779461, 12839624, 15121866, 15509575, 18606138, 18615587 and 3 more]; FKBP1A [PMID 1313429, 1708307, 1715244, 3919143, 7683662, 7750573 and 34 more]; MAPK1, MAPK3 [PMID 1313429, 1330321, 1708307, 3919143, 7683662, 7750573 and 106 more]; NFATC2 [PMID 1313429, 1708307, 3919143, 7683662, 7750573, 8125934 and 37 more]; NOS3 [PMID 1313429, 1708307, 3919143, 7683662, 7750573, 8125934 and 34 more]; PPP3CB [PMID 1313429, 1708307, 3919143, 7683662, 7750573, 8125934 and 33 more]; PRKCA [PMID 1313429, 1708307, 3919143, 7683662, 7750573, 8125934 and 42 more]; PRKCB [PMID 1313429, 1708307, 3919143, 7683662, 7750573, 8125934 and 37 more]; PRKCD [PMID 1313429, 1708307, 3919143, 7683662, 7750573, 8125934 and 35 more]; PRKCG [PMID 1313429, 1708307, 3919143, 7683662, 7750573, 8125934 and 34 more]; PRRT2 [PMID 1313429, 1708307, 3919143, 7683662, 7750573, 8125934 and 34 more]; PTK2B [PMID 1313429, 1708307, 3919143, 7683662, 7750573, 8125934 and 35 more]; PTK2 [PMID 1313429, 1708307, 3919143, 7683662, 7750573, 8125934 and 36 more]; RAC1 [PMID 7627555, 9808620, 9860979, 10727406, 11257116, 11335711 and 39 more]; RASGRP2 [PMID 1313429, 1708307, 3919143, 7683662, 7750573, 8125934 and 35 more]; SPHK1 [PMID 1313429, 1708307, 3919143, 7683662, 7750573, 8125934 and 34 more]; YES1 [PMID 16880514].
- YES1 changes the state of CDC42 [PMID 11817894, 14724572, 15005707, 15788770, 15897874, 16517730 and 3 more]; RAC1 [PMID 1374684, 1381348, 2466336, 2833705, 7543144, 7624799 and 180 more].
- CAMK2A controls phosphorylation of MAP3K7 [PMID 12482967].
- Each of FLNA, FZD2, ROR2 controls phosphorylation of MAPK10, MAPK8, MAPK9 [PMID 17646398, 18667433].
- MAP3K7 controls phosphorylation of NLK [PMID 10391247, 12482967, 12556497, 17952062, 21118996].
- PRKCZ controls phosphorylation of MAPK10, MAPK9 [PMID 17646398, 18667433]; MAPK8 [PMID 8702918, 10962008, 17646398, 18667433].
- Each of TAB1, TAB2 controls phosphorylation of NLK [PMID 10391247, 12482967, 17952062].
- WNT5A controls phosphorylation of MAPK10, MAPK9 [PMID 17646398, 18667433]; MAPK8 [PMID 9520479, 10882729, 11278614, 11747621, 15123616, 17646398 and 3 more].
- ARRB2 controls transport of DVL2, FZD2, ROR2, WNT5A [PMID 19910923].
- Found in complexes with one another: DVL2, FZD2, ROR2, WNT5A [PMID 14734786].
- Found in complexes with one another: CTHRC1, FZD5, ROR2, WNT3A [PMID 14734786].
- Found in complexes with one another: FLNA, FZD2, ROR2, WNT5A.
- Found in complexes with one another: CTHRC1, FZD6, ROR2, WNT3A [PMID 14734786].
- Found in complexes with one another: FZD7, ROR2, WNT5A [PMID 14734786].
- Found in complexes with one another: DAAM1, DVL2.
- Found in complexes with one another: CHD7, NLK, PPARG, SETDB1.
- Found in complexes with one another: DAAM1, DVL1.
- Found in complexes with one another: DAAM1, DVL3.
- Found in complexes with one another: CSNK1A1, NFATC2.

Genes (51): ARRB2, CALM1, CALM2, CALM3, CAMK2A, CDC42, CHD7, CSNK1A1, CTHRC1, DAAM1, DVL1, DVL2, DVL3, FKBP1A, FLNA, FZD2, FZD5, FZD6, FZD7, MAP3K7, MAPK1, MAPK10, MAPK3, MAPK8, MAPK9, NFATC2, NFATC3, NLK, NOS3, PPARG, PPP3CB, PRKCA, PRKCB, PRKCD, PRKCG, PRKCZ, PRRT2, PTK2, PTK2B, RAC1, RASGRP2, RHOA, ROCK1, ROR2, SETDB1, SPHK1, TAB1, TAB2, WNT3A, WNT5A, YES1
Small molecules (3): Ca ++; GTP; sphingosine 1-phosphate

Pathway: Noncanonical Wnt signaling pathway